Pathway figure: Cell entry and innate immune response
Paper: Human Parechovirus: an Increasingly Recognized Cause of Sepsis-Like Illness in Young Infants. Laudi Olijve, et al. Clin Microbiol Rev. 2018 Jan;31(1):e00047-17. PMC5740974, F3
Text mining of the figure suggests these Homo sapiens genes: TLR7, TLR8, MYD88, IRF3

Caption: Cell entry and innate immune response. HPeV attaches to the cell surface by interaction of the RGD motif with αVβ1 integrin. The clathrin-dependent pathway facilitates the internalization of HPeV into endosomes, where a signaling cascade is mediated. Upon the activation of TLR7 and TLR8, the adaptor protein MyD88 stimulates NF-κB expression. The cooperative binding of the NF-κB p65 subunit, IFN regulatory factor 3 (IRF-3), and activator protein 1 (AP-1) to the type I IFN promoter region of the DNA induces IFN-β gene transcription (), which results in the induction of the proinflammatory cytokines IFN-β, tumor necrosis factor alpha (TNF-α), and interleukin-6 (IL-6) ().
